hsa-miR-7854-3p
Homo sapiens, miRTarBase

Content: experimentally tested microRNA to target interactions; genes are those of the organism named

Weak evidence from HITS-CLIP, PMID 23313552 (15):
- FBXO45 (F-box protein 45)
- PARP2 (poly(ADP-ribose) polymerase 2)
- RAB4A (RAB4A, member RAS oncogene family)
- OTUD7B (OTU deubiquitinase 7B)
- ORC6 (origin recognition complex subunit 6)
- GEMIN4 (gem nuclear organelle associated protein 4)
- GOLGA5 (golgin A5)
- MAPKAPK5 (MAPK activated protein kinase 5)
- TERF2 (telomeric repeat binding factor 2)
- ALG14 (ALG14 UDP-N-acetylglucosaminyltransferase subunit)
- DENR (density regulated re-initiation and release factor)
- SLC27A1 (solute carrier family 27 member 1)
- MIDN (midnolin)
- PNMA2 (PNMA family member 2)
- LLGL1 (LLGL scribble cell polarity complex component 1)

Weak evidence from HITS-CLIP, PMID 23824327 (14):
- WIPF2 (WAS/WASL interacting protein family member 2)
- CRCP (CGRP receptor component)
- MMAB (metabolism of cobalamin associated B)
- ALX1 (ALX homeobox 1)
- TRAPPC2 (trafficking protein particle complex subunit 2)
- PTPN3 (protein tyrosine phosphatase non-receptor type 3)
- PAPPA-AS1 (PAPPA antisense RNA 1)
- TMTC1 (transmembrane O-mannosyltransferase targeting cadherins 1)
- VPS18 (VPS18 core subunit of CORVET and HOPS complexes)
- MOSMO (modulator of smoothened)
- CHMP1B (charged multivesicular body protein 1B)
- CNBP (CCHC-type zinc finger nucleic acid binding protein)
- ZDHHC20 (zDHHC palmitoyltransferase 20)
- TRIM65 (tripartite motif containing 65)

Weak evidence from HITS-CLIP, PMID 27418678 (5):
PNPLA3, RAB9A, NRIP3, P3H2, PORCN

Weak evidence from PAR-CLIP, PMID 20371350 (3):
LIN7C, QPCT, ARID1A

Weak evidence from PAR-CLIP, PMID 21572407 (5):
AKIRIN1, ARF6, MRPL58, PPP6R3, ZBTB8A

Weak evidence from PAR-CLIP, PMID 22100165 (1):
IL17RA

Weak evidence from PAR-CLIP, PMID 22291592 (1):
- SLC13A4 (solute carrier family 13 member 4)

Weak evidence from PAR-CLIP, PMID 23446348 (11):
- ACTG1 (actin gamma 1)
- CBS (cystathionine beta-synthase)
- CTSB (cathepsin B)
- DIRAS2 (DIRAS family GTPase 2)
- HOXB6 (homeobox B6)
- NIPAL3 (NIPA like domain containing 3)
- NKRF (NFKB repressing factor)
- RAD51 (RAD51 recombinase)
- RPL41 (ribosomal protein L41)
- SPRING1 (SREBF pathway regulator in golgi 1)
- STEAP3 (STEAP3 metalloreductase)

Weak evidence from PAR-CLIP, PMID 23592263 (56):
SACK1G CFL2 ALG8 RANGAP1 DDN SLC5A6 CRTAP MCFD2 GPX7 VMA21 RECK APH1A TRIR ABL1 RAB40C ASPH ARIH2 CRISPLD2 SUMF2 AKT3 TMED10 SP2 KRT80 PTPRB RXRB
FBLN5 NOS1AP FEM1A CDCP1 ZNF641 TMEM50B OTUB1 RNF185 ZNRF3 CES2 MTFR1 GM2A TUBB2A BICRAL CCDC6 SSBP2 ABHD2 EIF1AD MAPKBP1 SAMD4B RFT1 BCL2L1 FYRD1 ADISSP CDCA4
BCL7B RIMOC1 CD207 SOX11 TEDDM1 WNT7B

Weak evidence from PAR-CLIP, PMID 24398324 (3):
ACVR2B, OVOL1, S100A11

Weak evidence from PAR-CLIP, PMID 26701625 (30):
ADRM1 ARPP19 CELF1 EEIG1 FGF19 FGFR1 HIC2 INAFM1 KLHL36 KMT2D LNX2 MRPL44 MSX1 NACC2 NIBAN2 NR1H2 NUP62 P4HB PAPOLG PHACTR4 PISD RFESD RNF187 SELENON SLC6A17
SMYD1 STMP1 TUBB ZFAND3 ZNF609

Weak evidence from PAR-CLIP, PMID 27292025 (9):
- DUSP9 (dual specificity phosphatase 9)
- BRIP1 (BRCA1 interacting DNA helicase 1)
- GPRC5B (G protein-coupled receptor class C group 5 member B)
- COX8A (cytochrome c oxidase subunit 8A)
- RNF40 (ring finger protein 40)
- PLAGL2 (PLAG1 like zinc finger 2)
- HARBI1 (harbinger transposase derived 1)
- NEURL4 (neuralized E3 ubiquitin protein ligase 4)
- ZNF329 (zinc finger protein 329)
